Left side:
- 7-amido-7-carbaguanine [ADG]: CHEBI:190446; formula C7H7N5O2, charge 0; SMILES NC(=O)c1c[nH]c2nc(N)[nH]c(=O)c12
- ATP [ATP(4−)]: CHEBI:30616; formula C10H12N5O13P3, charge -4; SMILES Nc1ncnc2c1ncn2[C@@H]1O[C@H](COP(=O)([O-])OP(=O)([O-])OP(=O)([O-])[O-])[C@@H](O)[C@H]1O
Right side:
- 7-iminomethyladenylyl-7-carbaguanine [7-iminomethyladenylyl-7-carbaguanine(1−)]: CHEBI:234257; formula C17H18N10O8P, charge -1; SMILES N=C(OP(=O)([O-])OC[C@H]1O[C@@H](n2cnc3c(N)ncnc32)[C@H](O)[C@@H]1O)c1c[nH]c2nc(N)[nH]c(=O)c12
- diphosphate [diphosphate(3−)]: CHEBI:33019; formula HO7P2, charge -3; SMILES O=P([O-])([O-])OP(=O)([O-])O
Reaction SMILES (left to right): NC(=O)C1=CNC2=C1C(=O)NC(N)=N2.NC1=NC=NC2=C1N=CN2[C@@H]1O[C@H](COP(=O)([O-])OP(=O)([O-])OP(=O)([O-])[O-])[C@@H](O)[C@H]1O>>N=C(OP(=O)([O-])OC[C@H]1O[C@@H](N2/C=N\C3=C2N=CN=C3N)[C@H](O)[C@@H]1O)C1=CNC2=C1C(=O)N/C(N)=N\2.O=P([O-])([O-])OP(=O)([O-])O
Status: approved, chemically balanced.

Enzymes curated in Swiss-Prot (520 proteins, 513 organisms):
- Bacillus subtilis (strain 168): queC, 7-cyano-7-deazaguanine synthase (O31675; physiological direction left-to-right; experimental; PMID:26228534)
- Acaryochloris marina (strain MBIC 11017): queC, 7-cyano-7-deazaguanine synthase (B0C253; physiological direction left-to-right; by sequence model)
- Acetivibrio thermocellus (strain ATCC 27405 / DSM 1237 / JCM 9322 / NBRC 103400 / NCIMB 10682 / NRRL B-4536 / VPI 7372) (Clostridium thermocellum): queC, 7-cyano-7-deazaguanine synthase (A3DK21; physiological direction left-to-right; by sequence model)
- Acidobacterium capsulatum (strain ATCC 51196 / DSM 11244 / BCRC 80197 / JCM 7670 / NBRC 15755 / NCIMB 13165 / 161): queC, 7-cyano-7-deazaguanine synthase (C1F844; physiological direction left-to-right; by sequence model)
- Acidovorax ebreus (strain TPSY) (Diaphorobacter sp. (strain TPSY)): queC, 7-cyano-7-deazaguanine synthase (B9MBJ3; physiological direction left-to-right; by sequence model)
- Acidovorax sp. (strain JS42): queC, 7-cyano-7-deazaguanine synthase (A1W9G0; physiological direction left-to-right; by sequence model)
- Acinetobacter baylyi (strain ATCC 33305 / BD413 / ADP1): queC, 7-cyano-7-deazaguanine synthase (Q6F9A3; physiological direction left-to-right; by sequence model)
- Actinobacillus pleuropneumoniae serotype 3 (strain JL03): queC, 7-cyano-7-deazaguanine synthase (B0BQ32; physiological direction left-to-right; by sequence model)
- Actinobacillus pleuropneumoniae serotype 5b (strain L20): queC, 7-cyano-7-deazaguanine synthase (A3N1A3; physiological direction left-to-right; by sequence model)
- Actinobacillus pleuropneumoniae serotype 7 (strain AP76): queC, 7-cyano-7-deazaguanine synthase (B3H1X8; physiological direction left-to-right; by sequence model)
- Actinobacillus succinogenes (strain ATCC 55618 / DSM 22257 / CCUG 43843 / 130Z): queC, 7-cyano-7-deazaguanine synthase (A6VQW6; physiological direction left-to-right; by sequence model)
- Aeromonas hydrophila subsp. hydrophila (strain ATCC 7966 / DSM 30187 / BCRC 13018 / CCUG 14551 / JCM 1027 / KCTC 2358 / NCIMB 9240 / NCTC 8049): queC, 7-cyano-7-deazaguanine synthase (A0KJA0; physiological direction left-to-right; by sequence model)
- Aeromonas salmonicida (strain A449): queC, 7-cyano-7-deazaguanine synthase (A4SLT2; physiological direction left-to-right; by sequence model)
- Aeropyrum pernix (strain ATCC 700893 / DSM 11879 / JCM 9820 / NBRC 100138 / K1): queC, 7-cyano-7-deazaguanine synthase (Q9YBY0; physiological direction left-to-right; by sequence model)
- Agrobacterium fabrum (strain C58 / ATCC 33970) (Agrobacterium tumefaciens (strain C58)): queC, 7-cyano-7-deazaguanine synthase (Q8UAM7; physiological direction left-to-right; by sequence model)
- Albidiferax ferrireducens (strain ATCC BAA-621 / DSM 15236 / T118) (Rhodoferax ferrireducens): queC, 7-cyano-7-deazaguanine synthase (Q220R7; physiological direction left-to-right; by sequence model)
- Alcanivorax borkumensis (strain ATCC 700651 / DSM 11573 / NCIMB 13689 / SK2): queC, 7-cyano-7-deazaguanine synthase (Q0VRI8; physiological direction left-to-right; by sequence model)
- Aliarcobacter butzleri (strain RM4018) (Arcobacter butzleri): queC, 7-cyano-7-deazaguanine synthase (A8EWF5; physiological direction left-to-right; by sequence model)
- Aliivibrio fischeri (strain ATCC 700601 / ES114) (Vibrio fischeri): queC, 7-cyano-7-deazaguanine synthase (Q5E4H1; physiological direction left-to-right; by sequence model)
- Aliivibrio fischeri (strain MJ11) (Vibrio fischeri): queC, 7-cyano-7-deazaguanine synthase (B5FF08; physiological direction left-to-right; by sequence model)
- Aliivibrio salmonicida (strain LFI1238) (Vibrio salmonicida (strain LFI1238)): queC, 7-cyano-7-deazaguanine synthase (B6EH68; physiological direction left-to-right; by sequence model)
- Alkalilimnicola ehrlichii (strain ATCC BAA-1101 / DSM 17681 / MLHE-1): queC, 7-cyano-7-deazaguanine synthase (Q0A550; physiological direction left-to-right; by sequence model)
- Alteromonas mediterranea (strain DSM 17117 / CIP 110805 / LMG 28347 / Deep ecotype): queC, 7-cyano-7-deazaguanine synthase (B4RTX3; physiological direction left-to-right; by sequence model)
- Anaeromyxobacter dehalogenans (strain 2CP-C): queC, 7-cyano-7-deazaguanine synthase (Q2IG55; physiological direction left-to-right; by sequence model)
- Anaeromyxobacter sp. (strain Fw109-5): queC, 7-cyano-7-deazaguanine synthase (A7HHA2; physiological direction left-to-right; by sequence model)
- Anoxybacillus flavithermus (strain DSM 21510 / WK1): queC, 7-cyano-7-deazaguanine synthase (B7GLA4; physiological direction left-to-right; by sequence model)
- Aquifex aeolicus (strain VF5): queC, 7-cyano-7-deazaguanine synthase (O67003; physiological direction left-to-right; by sequence model)
- Archaeoglobus fulgidus (strain ATCC 49558 / DSM 4304 / JCM 9628 / NBRC 100126 / VC-16): queC, 7-cyano-7-deazaguanine synthase (O29807; physiological direction left-to-right; by sequence model)
- Aromatoleum aromaticum (strain DSM 19018 / LMG 30748 / EbN1) (Azoarcus sp. (strain EbN1)): queC, 7-cyano-7-deazaguanine synthase (Q5P4Z2; physiological direction left-to-right; by sequence model)
- Azoarcus olearius: queC, 7-cyano-7-deazaguanine synthase (A1K2H5; physiological direction left-to-right; by sequence model)
- Azorhizobium caulinodans (strain ATCC 43989 / DSM 5975 / JCM 20966 / LMG 6465 / NBRC 14845 / NCIMB 13405 / ORS 571): queC, 7-cyano-7-deazaguanine synthase (A8IMX7; physiological direction left-to-right; by sequence model)
- Azotobacter vinelandii (strain DJ / ATCC BAA-1303): queC, 7-cyano-7-deazaguanine synthase (C1DRE9; physiological direction left-to-right; by sequence model)
- Bacillus anthracis: queC, 7-cyano-7-deazaguanine synthase (Q81TC7; physiological direction left-to-right; by sequence model)
- Bacillus anthracis (strain A0248): queC, 7-cyano-7-deazaguanine synthase (C3P4F6; physiological direction left-to-right; by sequence model)
- Bacillus anthracis (strain CDC 684 / NRRL 3495): queC, 7-cyano-7-deazaguanine synthase (C3LAL0; physiological direction left-to-right; by sequence model)
- Bacillus cereus (strain 03BB102): queC, 7-cyano-7-deazaguanine synthase (C1EM49; physiological direction left-to-right; by sequence model)
- Bacillus cereus (strain AH187): queC, 7-cyano-7-deazaguanine synthase (B7HK63; physiological direction left-to-right; by sequence model)
- Bacillus cereus (strain AH820): queC, 7-cyano-7-deazaguanine synthase (B7JFS4; physiological direction left-to-right; by sequence model)
- Bacillus cereus (strain ATCC 10987 / NRS 248): queC, 7-cyano-7-deazaguanine synthase (Q73BG0; physiological direction left-to-right; by sequence model)
- Bacillus cereus (strain ATCC 14579 / DSM 31 / CCUG 7414 / JCM 2152 / NBRC 15305 / NCIMB 9373 / NCTC 2599 / NRRL B-3711): queC, 7-cyano-7-deazaguanine synthase (Q81G69; physiological direction left-to-right; by sequence model)
- Bacillus cereus (strain B4264): queC, 7-cyano-7-deazaguanine synthase (B7HH96; physiological direction left-to-right; by sequence model)
- Bacillus cereus (strain G9842): queC, 7-cyano-7-deazaguanine synthase (B7IN35; physiological direction left-to-right; by sequence model)
- Bacillus cereus (strain Q1): queC, 7-cyano-7-deazaguanine synthase (B9IUT0; physiological direction left-to-right; by sequence model)
- Bacillus cereus (strain ZK / E33L): queC, 7-cyano-7-deazaguanine synthase (Q63E31; physiological direction left-to-right; by sequence model)
- Bacillus cytotoxicus (strain DSM 22905 / CIP 110041 / 391-98 / NVH 391-98): queC, 7-cyano-7-deazaguanine synthase (A7GMN2; physiological direction left-to-right; by sequence model)
- Bacillus licheniformis (strain ATCC 14580 / DSM 13 / JCM 2505 / CCUG 7422 / NBRC 12200 / NCIMB 9375 / NCTC 10341 / NRRL NRS-1264 / Gibson 46): queC, 7-cyano-7-deazaguanine synthase (Q65KI6; physiological direction left-to-right; by sequence model)
- Bacillus mycoides (strain KBAB4) (Bacillus weihenstephanensis): queC, 7-cyano-7-deazaguanine synthase (A9VKR8; physiological direction left-to-right; by sequence model)
- Bacillus pumilus (strain SAFR-032): queC, 7-cyano-7-deazaguanine synthase (A8FCH9; physiological direction left-to-right; by sequence model)
- Bacillus thuringiensis (strain Al Hakam): queC, 7-cyano-7-deazaguanine synthase (A0RBG1; physiological direction left-to-right; by sequence model)
- Bacillus thuringiensis subsp. konkukian (strain 97-27): queC, 7-cyano-7-deazaguanine synthase (Q6HLK6; physiological direction left-to-right; by sequence model)
- Bacillus velezensis (strain DSM 23117 / BGSC 10A6 / LMG 26770 / FZB42) (Bacillus amyloliquefaciens subsp. plantarum): queC, 7-cyano-7-deazaguanine synthase (A7Z3Y6; physiological direction left-to-right; by sequence model)
- Bacteroides fragilis (strain ATCC 25285 / DSM 2151 / CCUG 4856 / JCM 11019 / LMG 10263 / NCTC 9343 / Onslow / VPI 2553 / EN-2): queC, 7-cyano-7-deazaguanine synthase (Q5LFI6; physiological direction left-to-right; by sequence model)
- Bacteroides fragilis (strain YCH46): queC, 7-cyano-7-deazaguanine synthase (Q64WB0; physiological direction left-to-right; by sequence model)
- Bacteroides thetaiotaomicron (strain ATCC 29148 / DSM 2079 / JCM 5827 / CCUG 10774 / NCTC 10582 / VPI-5482 / E50): queC, 7-cyano-7-deazaguanine synthase (Q8A7F8; physiological direction left-to-right; by sequence model)
- Baumannia cicadellinicola subsp. Homalodisca coagulata: queC, 7-cyano-7-deazaguanine synthase (Q1LTK2; physiological direction left-to-right; by sequence model)
- Bdellovibrio bacteriovorus (strain ATCC 15356 / DSM 50701 / NCIMB 9529 / HD100): queC, 7-cyano-7-deazaguanine synthase (Q6MKZ5; physiological direction left-to-right; by sequence model)
- Bordetella avium (strain 197N): queC, 7-cyano-7-deazaguanine synthase (Q2KZT1; physiological direction left-to-right; by sequence model)
- Bordetella bronchiseptica (strain ATCC BAA-588 / NCTC 13252 / RB50) (Alcaligenes bronchisepticus): queC, 7-cyano-7-deazaguanine synthase (Q7WQB2; physiological direction left-to-right; by sequence model)
- Bordetella parapertussis (strain 12822 / ATCC BAA-587 / NCTC 13253): queC, 7-cyano-7-deazaguanine synthase (Q7WCA8; physiological direction left-to-right; by sequence model)
- Bordetella pertussis (strain Tohama I / ATCC BAA-589 / NCTC 13251): queC, 7-cyano-7-deazaguanine synthase (Q7W0D1; physiological direction left-to-right; by sequence model)
- Bradyrhizobium diazoefficiens (strain JCM 10833 / BCRC 13528 / IAM 13628 / NBRC 14792 / USDA 110): queC, 7-cyano-7-deazaguanine synthase (Q89LP8; physiological direction left-to-right; by sequence model)
- Bradyrhizobium sp. (strain BTAi1 / ATCC BAA-1182): queC, 7-cyano-7-deazaguanine synthase (A5EJ03; physiological direction left-to-right; by sequence model)
- Bradyrhizobium sp. (strain ORS 278): queC, 7-cyano-7-deazaguanine synthase (A4YUN8; physiological direction left-to-right; by sequence model)
- Brucella abortus (strain 2308): queC, 7-cyano-7-deazaguanine synthase (Q2YR96; physiological direction left-to-right; by sequence model)
- Brucella abortus (strain S19): queC, 7-cyano-7-deazaguanine synthase (B2S8M9; physiological direction left-to-right; by sequence model)
- Brucella abortus biovar 1 (strain 9-941): queC, 7-cyano-7-deazaguanine synthase (Q57AT2; physiological direction left-to-right; by sequence model)
- Brucella anthropi (strain ATCC 49188 / DSM 6882 / CCUG 24695 / JCM 21032 / LMG 3331 / NBRC 15819 / NCTC 12168 / Alc 37) (Ochrobactrum anthropi): queC, 7-cyano-7-deazaguanine synthase (A6WXM7; physiological direction left-to-right; by sequence model)
- Brucella canis (strain ATCC 23365 / NCTC 10854 / RM-666): queC, 7-cyano-7-deazaguanine synthase (A9M959; physiological direction left-to-right; by sequence model)
- Brucella melitensis biotype 1 (strain ATCC 23456 / CCUG 17765 / NCTC 10094 / 16M): queC, 7-cyano-7-deazaguanine synthase (Q8YJI8; physiological direction left-to-right; by sequence model)
- Brucella melitensis biotype 2 (strain ATCC 23457): queC, 7-cyano-7-deazaguanine synthase (C0RFL5; physiological direction left-to-right; by sequence model)
- Brucella ovis (strain ATCC 25840 / 63/290 / NCTC 10512): queC, 7-cyano-7-deazaguanine synthase (A5VSU2; physiological direction left-to-right; by sequence model)
- Brucella suis (strain ATCC 23445 / NCTC 10510): queC, 7-cyano-7-deazaguanine synthase (B0CIX5; physiological direction left-to-right; by sequence model)
- Brucella suis biovar 1 (strain 1330): queC, 7-cyano-7-deazaguanine synthase (Q8FYB3; physiological direction left-to-right; by sequence model)
- Buchnera aphidicola subsp. Schizaphis graminum (strain Sg): queC, 7-cyano-7-deazaguanine synthase (Q8K986; physiological direction left-to-right; by sequence model)
- Burkholderia ambifaria (strain ATCC BAA-244 / DSM 16087 / CCUG 44356 / LMG 19182 / AMMD) (Burkholderia cepacia (strain AMMD)): queC, 7-cyano-7-deazaguanine synthase (Q0BAU3; physiological direction left-to-right; by sequence model)
- Burkholderia ambifaria (strain MC40-6): queC, 7-cyano-7-deazaguanine synthase (B1YPW9; physiological direction left-to-right; by sequence model)
- Burkholderia cenocepacia (strain ATCC BAA-245 / DSM 16553 / LMG 16656 / NCTC 13227 / J2315 / CF5610) (Burkholderia cepacia (strain J2315)): queC, 7-cyano-7-deazaguanine synthase (B4E7W5; physiological direction left-to-right; by sequence model)
- Burkholderia cenocepacia (strain HI2424): queC, 7-cyano-7-deazaguanine synthase (A0KBJ0; physiological direction left-to-right; by sequence model)
- Burkholderia lata (strain ATCC 17760 / DSM 23089 / LMG 22485 / NCIMB 9086 / R18194 / 383): queC, 7-cyano-7-deazaguanine synthase (Q39BV2; physiological direction left-to-right; by sequence model)
- Burkholderia mallei (strain ATCC 23344): queC, 7-cyano-7-deazaguanine synthase (Q62MS6; physiological direction left-to-right; by sequence model)
- Burkholderia mallei (strain NCTC 10229): queC, 7-cyano-7-deazaguanine synthase (A2S8H7; physiological direction left-to-right; by sequence model)
- Burkholderia mallei (strain NCTC 10247): queC, 7-cyano-7-deazaguanine synthase (A3MNQ3; physiological direction left-to-right; by sequence model)
- Burkholderia mallei (strain SAVP1): queC, 7-cyano-7-deazaguanine synthase (A1V788; physiological direction left-to-right; by sequence model)
- Burkholderia multivorans (strain ATCC 17616 / 249): queC, 7-cyano-7-deazaguanine synthase (A9AC62; physiological direction left-to-right; by sequence model)
- Burkholderia orbicola (strain AU 1054): queC, 7-cyano-7-deazaguanine synthase (Q1BSK1; physiological direction left-to-right; by sequence model)
- Burkholderia orbicola (strain MC0-3): queC, 7-cyano-7-deazaguanine synthase (B1K0I8; physiological direction left-to-right; by sequence model)
- Burkholderia pseudomallei (strain 1106a): queC, 7-cyano-7-deazaguanine synthase (A3NQ33; physiological direction left-to-right; by sequence model)
- Burkholderia pseudomallei (strain 1710b): queC, 7-cyano-7-deazaguanine synthase (Q3JXD3; physiological direction left-to-right; by sequence model)
- Burkholderia pseudomallei (strain 668): queC, 7-cyano-7-deazaguanine synthase (A3N4E3; physiological direction left-to-right; by sequence model)
- Burkholderia pseudomallei (strain K96243): queC, 7-cyano-7-deazaguanine synthase (Q63YL0; physiological direction left-to-right; by sequence model)
- Burkholderia thailandensis (strain ATCC 700388 / DSM 13276 / CCUG 48851 / CIP 106301 / E264): queC, 7-cyano-7-deazaguanine synthase (Q2T2A4; physiological direction left-to-right; by sequence model)
- Burkholderia vietnamiensis (strain G4 / LMG 22486) (Burkholderia cepacia (strain R1808)): queC, 7-cyano-7-deazaguanine synthase (A4JIU1; physiological direction left-to-right; by sequence model)
- Caldicellulosiruptor bescii (strain ATCC BAA-1888 / DSM 6725 / KCTC 15123 / Z-1320) (Anaerocellum thermophilum): queC, 7-cyano-7-deazaguanine synthase (B9MMB0; physiological direction left-to-right; by sequence model)
- Caldicellulosiruptor saccharolyticus (strain ATCC 43494 / DSM 8903 / Tp8T 6331): queC, 7-cyano-7-deazaguanine synthase (A4XFR8; physiological direction left-to-right; by sequence model)
- Campylobacter concisus (strain 13826): queC, 7-cyano-7-deazaguanine synthase (A7ZCA8; physiological direction left-to-right; by sequence model)
- Campylobacter curvus (strain 525.92): queC, 7-cyano-7-deazaguanine synthase (A7GXH1; physiological direction left-to-right; by sequence model)
- Campylobacter fetus subsp. fetus (strain 82-40): queC, 7-cyano-7-deazaguanine synthase (A0RM81; physiological direction left-to-right; by sequence model)
- Campylobacter hominis (strain ATCC BAA-381 / DSM 21671 / CCUG 45161 / LMG 19568 / NCTC 13146 / CH001A): queC, 7-cyano-7-deazaguanine synthase (A7I1D0; physiological direction left-to-right; by sequence model)
- Campylobacter jejuni (strain RM1221): queC, 7-cyano-7-deazaguanine synthase (Q5HXE2; physiological direction left-to-right; by sequence model)
- Campylobacter jejuni subsp. doylei (strain ATCC BAA-1458 / RM4099 / 269.97): queC, 7-cyano-7-deazaguanine synthase (A7H1A8; physiological direction left-to-right; by sequence model)
- Campylobacter jejuni subsp. jejuni serotype O:2 (strain ATCC 700819 / NCTC 11168): queC, 7-cyano-7-deazaguanine synthase (P0C634; physiological direction left-to-right; by sequence model)
- Campylobacter jejuni subsp. jejuni serotype O:23/36 (strain 81-176): queC, 7-cyano-7-deazaguanine synthase (A1VX95; physiological direction left-to-right; by sequence model)
- Campylobacter jejuni subsp. jejuni serotype O:6 (strain 81116 / NCTC 11828): queC, 7-cyano-7-deazaguanine synthase (A8FJH9; physiological direction left-to-right; by sequence model)
- Carboxydothermus hydrogenoformans (strain ATCC BAA-161 / DSM 6008 / Z-2901): queC, 7-cyano-7-deazaguanine synthase (Q3ADI5; physiological direction left-to-right; by sequence model)
- Caulobacter sp. (strain K31): queC, 7-cyano-7-deazaguanine synthase (B0SX50; physiological direction left-to-right; by sequence model)
- Caulobacter vibrioides (strain ATCC 19089 / CIP 103742 / CB 15) (Caulobacter crescentus): queC, 7-cyano-7-deazaguanine synthase (Q9A3P2; physiological direction left-to-right; by sequence model)
- Caulobacter vibrioides (strain NA1000 / CB15N) (Caulobacter crescentus): queC, 7-cyano-7-deazaguanine synthase (B8H3X3; physiological direction left-to-right; by sequence model)
- Cellvibrio japonicus (strain Ueda107) (Pseudomonas fluorescens subsp. cellulosa): queC, 7-cyano-7-deazaguanine synthase (B3PC22; physiological direction left-to-right; by sequence model)
- Chelativorans sp. (strain BNC1): queC, 7-cyano-7-deazaguanine synthase (Q11B05; physiological direction left-to-right; by sequence model)
- Chlorobaculum parvum (strain DSM 263 / NCIMB 8327) (Chlorobium vibrioforme subsp. thiosulfatophilum): queC, 7-cyano-7-deazaguanine synthase (B3QPB3; physiological direction left-to-right; by sequence model)
- Chlorobaculum tepidum (strain ATCC 49652 / DSM 12025 / NBRC 103806 / TLS) (Chlorobium tepidum): queC, 7-cyano-7-deazaguanine synthase (Q8KF00; physiological direction left-to-right; by sequence model)
- Chlorobium chlorochromatii (strain CaD3): queC, 7-cyano-7-deazaguanine synthase (Q3AR02; physiological direction left-to-right; by sequence model)
- Chlorobium limicola (strain DSM 245 / NBRC 103803 / 6330): queC, 7-cyano-7-deazaguanine synthase (B3EGF5; physiological direction left-to-right; by sequence model)
- Chlorobium luteolum (strain DSM 273 / BCRC 81028 / 2530) (Pelodictyon luteolum): queC, 7-cyano-7-deazaguanine synthase (Q3B5F4; physiological direction left-to-right; by sequence model)
- Chlorobium phaeobacteroides (strain BS1): queC, 7-cyano-7-deazaguanine synthase (B3ENV8; physiological direction left-to-right; by sequence model)
- Chlorobium phaeobacteroides (strain DSM 266 / SMG 266 / 2430): queC, 7-cyano-7-deazaguanine synthase (A1BHS4; physiological direction left-to-right; by sequence model)
- Chlorobium phaeovibrioides (strain DSM 265 / 1930) (Prosthecochloris vibrioformis (strain DSM 265)): queC, 7-cyano-7-deazaguanine synthase (A4SDQ0; physiological direction left-to-right; by sequence model)
- Chloroherpeton thalassium (strain ATCC 35110 / GB-78): queC, 7-cyano-7-deazaguanine synthase (B3QS09; physiological direction left-to-right; by sequence model)
- Chromobacterium violaceum (strain ATCC 12472 / DSM 30191 / JCM 1249 / CCUG 213 / NBRC 12614 / NCIMB 9131 / NCTC 9757 / MK): queC, 7-cyano-7-deazaguanine synthase (Q7NSB9; physiological direction left-to-right; by sequence model)
- Chromohalobacter israelensis (strain ATCC BAA-138 / DSM 3043 / CIP 106854 / NCIMB 13768 / 1H11) (Chromohalobacter salexigens): queC, 7-cyano-7-deazaguanine synthase (Q1QVW9; physiological direction left-to-right; by sequence model)
- Citrifermentans bemidjiense (strain ATCC BAA-1014 / DSM 16622 / JCM 12645 / Bem) (Geobacter bemidjiensis): queC, 7-cyano-7-deazaguanine synthase (B5EDQ7; physiological direction left-to-right; by sequence model)
- Citrobacter koseri (strain ATCC BAA-895 / CDC 4225-83 / SGSC4696): queC, 7-cyano-7-deazaguanine synthase (A8AK09; physiological direction left-to-right; by sequence model)
- Clostridium acetobutylicum (strain ATCC 824 / DSM 792 / JCM 1419 / IAM 19013 / LMG 5710 / NBRC 13948 / NRRL B-527 / VKM B-1787 / 2291 / W): queC, 7-cyano-7-deazaguanine synthase (Q97D53; physiological direction left-to-right; by sequence model)
- Clostridium beijerinckii (strain ATCC 51743 / NCIMB 8052) (Clostridium acetobutylicum): queC, 7-cyano-7-deazaguanine synthase (A6LWG7; physiological direction left-to-right; by sequence model)
- Clostridium botulinum (strain 657 / Type Ba4): queC, 7-cyano-7-deazaguanine synthase (C3KVW4; physiological direction left-to-right; by sequence model)
- Clostridium botulinum (strain ATCC 19397 / Type A): queC, 7-cyano-7-deazaguanine synthase (A7FU68; physiological direction left-to-right; by sequence model)
- Clostridium botulinum (strain Hall / ATCC 3502 / NCTC 13319 / Type A): queC, 7-cyano-7-deazaguanine synthase (A5I232; physiological direction left-to-right; by sequence model)
- Clostridium botulinum (strain Kyoto / Type A2): queC, 7-cyano-7-deazaguanine synthase (C1FN27; physiological direction left-to-right; by sequence model)
- Clostridium botulinum (strain Langeland / NCTC 10281 / Type F): queC, 7-cyano-7-deazaguanine synthase (A7GDP2; physiological direction left-to-right; by sequence model)
- Clostridium botulinum (strain Loch Maree / Type A3): queC, 7-cyano-7-deazaguanine synthase (B1L1S2; physiological direction left-to-right; by sequence model)
- Clostridium botulinum (strain Okra / Type B1): queC, 7-cyano-7-deazaguanine synthase (B1IL95; physiological direction left-to-right; by sequence model)
- Clostridium kluyveri (strain ATCC 8527 / DSM 555 / NBRC 12016 / NCIMB 10680 / K1): queC, 7-cyano-7-deazaguanine synthase (A5N597; physiological direction left-to-right; by sequence model)
- Clostridium kluyveri (strain NBRC 12016): queC, 7-cyano-7-deazaguanine synthase (B9DYU5; physiological direction left-to-right; by sequence model)
- Clostridium novyi (strain NT): queC, 7-cyano-7-deazaguanine synthase (A0Q1F7; physiological direction left-to-right; by sequence model)
- Colwellia psychrerythraea (strain 34H / ATCC BAA-681) (Vibrio psychroerythus): queC2, 7-cyano-7-deazaguanine synthase 2 (Q47ZY2; physiological direction left-to-right; by sequence model); queC1, 7-cyano-7-deazaguanine synthase 1 (Q480C9; physiological direction left-to-right; by sequence model)
- Coxiella burnetii (strain Dugway 5J108-111): queC, 7-cyano-7-deazaguanine synthase (A9KDD3; physiological direction left-to-right; by sequence model)
- Coxiella burnetii (strain RSA 331 / Henzerling II): queC, 7-cyano-7-deazaguanine synthase (A9NBS5; physiological direction left-to-right; by sequence model)
- Coxiella burnetii (strain RSA 493 / Nine Mile phase I): queC, 7-cyano-7-deazaguanine synthase (Q83A28; physiological direction left-to-right; by sequence model)
- Cronobacter sakazakii (strain ATCC BAA-894) (Enterobacter sakazakii): queC, 7-cyano-7-deazaguanine synthase (A7MFJ8; physiological direction left-to-right; by sequence model)
- Cupriavidus metallidurans (strain ATCC 43123 / DSM 2839 / NBRC 102507 / CH34) (Ralstonia metallidurans): queC, 7-cyano-7-deazaguanine synthase (Q1LJY1; physiological direction left-to-right; by sequence model)
- Cupriavidus necator (strain ATCC 17699 / DSM 428 / KCTC 22496 / NCIMB 10442 / H16 / Stanier 337) (Ralstonia eutropha): queC, 7-cyano-7-deazaguanine synthase (Q0K7W8; physiological direction left-to-right; by sequence model)
- Cupriavidus pinatubonensis (strain JMP 134 / LMG 1197) (Cupriavidus necator (strain JMP 134)): queC, 7-cyano-7-deazaguanine synthase (Q474K5; physiological direction left-to-right; by sequence model)
- Cupriavidus taiwanensis (strain DSM 17343 / BCRC 17206 / CCUG 44338 / CIP 107171 / LMG 19424 / R1) (Ralstonia taiwanensis (strain LMG 19424)): queC, 7-cyano-7-deazaguanine synthase (B3R5T4; physiological direction left-to-right; by sequence model)
- Cyanothece sp. (strain PCC 7425 / ATCC 29141): queC, 7-cyano-7-deazaguanine synthase (B8HQ99; physiological direction left-to-right; by sequence model)
- Dechloromonas aromatica (strain RCB): queC, 7-cyano-7-deazaguanine synthase (Q478G3; physiological direction left-to-right; by sequence model)
- Desulfatibacillum aliphaticivorans: queC, 7-cyano-7-deazaguanine synthase (B8FMW6; physiological direction left-to-right; by sequence model)
- Desulfitobacterium hafniense (strain DSM 10664 / DCB-2): queC, 7-cyano-7-deazaguanine synthase (B8G1I4; physiological direction left-to-right; by sequence model)
- Desulfitobacterium hafniense (strain Y51): queC2, 7-cyano-7-deazaguanine synthase 2 (Q24VU8; physiological direction left-to-right; by sequence model); queC1, 7-cyano-7-deazaguanine synthase 1 (Q24ZT5; physiological direction left-to-right; by sequence model)
- Desulforamulus reducens (strain ATCC BAA-1160 / DSM 100696 / MI-1) (Desulfotomaculum reducens): queC, 7-cyano-7-deazaguanine synthase (A4J5C7; physiological direction left-to-right; by sequence model)
- Desulforudis audaxviator (strain MP104C): queC, 7-cyano-7-deazaguanine synthase (B1I3W2; physiological direction left-to-right; by sequence model)
- Desulfotalea psychrophila (strain LSv54 / DSM 12343): queC, 7-cyano-7-deazaguanine synthase (Q6ARX9; physiological direction left-to-right; by sequence model)
- Ectopseudomonas mendocina (strain ymp) (Pseudomonas mendocina): queC, 7-cyano-7-deazaguanine synthase (A4XRT0; physiological direction left-to-right; by sequence model)
- Edwardsiella ictaluri (strain 93-146): queC, 7-cyano-7-deazaguanine synthase (C5BCK3; physiological direction left-to-right; by sequence model)
- Enterobacter sp. (strain 638): queC, 7-cyano-7-deazaguanine synthase (A4W7B5; physiological direction left-to-right; by sequence model)
- Erwinia tasmaniensis (strain DSM 17950 / CFBP 7177 / CIP 109463 / NCPPB 4357 / Et1/99): queC, 7-cyano-7-deazaguanine synthase (B2VIU4; physiological direction left-to-right; by sequence model)
- Erythrobacter litoralis (strain HTCC2594): queC, 7-cyano-7-deazaguanine synthase (Q2N612; physiological direction left-to-right; by sequence model)
- Escherichia coli (strain 55989 / EAEC): queC, 7-cyano-7-deazaguanine synthase (B7L681; physiological direction left-to-right; by sequence model)
- Escherichia coli (strain ATCC 8739 / DSM 1576 / NBRC 3972 / NCIMB 8545 / WDCM 00012 / Crooks): queC, 7-cyano-7-deazaguanine synthase (B1J004; physiological direction left-to-right; by sequence model)
- Escherichia coli (strain K12 / DH10B): queC, 7-cyano-7-deazaguanine synthase (B1XFN2; physiological direction left-to-right; by sequence model)
- Escherichia coli (strain K12 / MC4100 / BW2952): queC, 7-cyano-7-deazaguanine synthase (C4ZTK1; physiological direction left-to-right; by sequence model)
- Escherichia coli (strain K12): queC, 7-cyano-7-deazaguanine synthase (P77756; physiological direction left-to-right; by sequence model)
- Escherichia coli (strain SE11): queC, 7-cyano-7-deazaguanine synthase (B6HZQ1; physiological direction left-to-right; by sequence model)
- Escherichia coli (strain SMS-3-5 / SECEC): queC, 7-cyano-7-deazaguanine synthase (B1LJK1; physiological direction left-to-right; by sequence model)
- Escherichia coli (strain UTI89 / UPEC): queC, 7-cyano-7-deazaguanine synthase (Q1RF91; physiological direction left-to-right; by sequence model)
- Escherichia coli O127:H6 (strain E2348/69 / EPEC): queC, 7-cyano-7-deazaguanine synthase (B7UJR7; physiological direction left-to-right; by sequence model)
- Escherichia coli O139:H28 (strain E24377A / ETEC): queC, 7-cyano-7-deazaguanine synthase (A7ZIK2; physiological direction left-to-right; by sequence model)
- Escherichia coli O157:H7: queC, 7-cyano-7-deazaguanine synthase (Q8XE52; physiological direction left-to-right; by sequence model)
- Escherichia coli O157:H7 (strain EC4115 / EHEC): queC, 7-cyano-7-deazaguanine synthase (B5Z3V1; physiological direction left-to-right; by sequence model)
- Escherichia coli O17:K52:H18 (strain UMN026 / ExPEC): queC, 7-cyano-7-deazaguanine synthase (B7N8Z8; physiological direction left-to-right; by sequence model)

These participants make up RHEA:85183: 7-amido-7-carbaguanine + ATP = 7-iminomethyladenylyl-7-carbaguanine + diphosphate
Cross-references: MetaCyc RXN-25373
Comment: RHEA:85183 part of RHEA:27982 (part 1 of 3)
